Reaction: H2O + Inositol 4,5,6-trisphosphate <-> Phosphate + Inositol 4,6-bisphosphate (SABIO-RK)

Schizosaccharomyces pombe: phosphoinositide 5-phosphatase (EC 3.1.3.36), syj1 (O43001). Source: Comparative mechanistic and substrate specificity study of inositol polyphosphate 5-phosphatase Schizosaccharomyces pombe Synaptojanin and SHIP2 (PMID 15316017).
  Inositol 4,5,6-trisphosphate + H2O => Phosphate + Inositol 4,6-bisphosphate; cofactor Mg2+
  values for wildtype, pH 7.4, 30.0 °C: kcat/Km(Inositol 4,5,6-trisphosphate) 7.9e+04 M^-1 s^-1